Pathway figure: The diagram represents the effects of Notch in the skeleton
Paper: Notch and the Skeleton . Stefano Zanotti, et al. Mol Cell Biol. 2010 Feb;30(4):886-896. PMC2815558, F4
Text mining of the figure suggests these Homo sapiens genes: TNFRSF11B, SP7, CSHL1, NOTCH3, RUNX2, NOTCH1, NOTCH2, NOTCH4

Caption: The diagram represents the effects of Notch in the skeleton. CSL (Epstein-Barr virus latency C promoter binding factor 1, Suppressor of Hairless, and Lag1) indicates involvement of the canonical Notch signaling pathway. Notch suppresses chondrocyte proliferation and differentiation during the formation of the hyaline cartilage and inhibits hypertrophic differentiation. Notch inhibits osteoblast differentiation by interacting with β-catenin (β-Cat), Runt-related transcription factor-2 (Runx-2), and Osterix (Osx). Notch suppresses osteoclastogenesis directly in mononuclear precursors and indirectly by inducing osteoprotegerin (OPG) expression and, as a consequence, suppresses bone remodeling. Notch signaling sustains hematopoietic stem cell self-renewal.
